FMN - Deinococcus-Thermus
Deinococcus-Thermus, RegPrecise 3

Biological process: Riboflavin biosynthesis
Effector: Flavin mononucleotide
Regulator family: RF00050
Regulator type: RNA regulatory element
Genomes: Deinococcus radiodurans R1 (4 genes); Thermus thermophilus HB27 (3 genes); Deinococcus geothermalis DSM 11300 (4 genes); Thermus aquaticus Y51MC23 (3 genes); Deinococcus deserti VCD115 (1 genes)

Regulated gene orthologs, most conserved first:
- ribD (Diaminohydroxyphosphoribosylaminopyrimidine deaminase (EC 3.5.4.26) / 5-amino-6-(5-phosphoribosylamino)uracil reductase (EC 1.1.1.193)): 5 of 5 genomes (DR0153, TTC0699, Dgeo_0300, TaqDRAFT_3862, Deide_02270)
- ribE (Riboflavin synthase alpha chain (EC 2.5.1.9)): 4 of 5 genomes (DR0154, TTC0698, Dgeo_0301, TaqDRAFT_3863)
- ribBA (3,4-dihydroxy-2-butanone 4-phosphate synthase / GTP cyclohydrolase II (EC 3.5.4.25)): 4 of 5 genomes (DR0155, TTC0697, Dgeo_0302, TaqDRAFT_3864)
- ribH (6,7-dimethyl-8-ribityllumazine synthase (EC 2.5.1.9)): 2 of 5 genomes (DR0156, Dgeo_0303)
